Pathway figure: Inflexibility of AMPK-mediated metabolic reprogramming in mitochondrial disease
Paper: Inflexibility of AMPK-mediated metabolic reprogramming in mitochondrial disease. Dar-Shong Lin, et al. Oncotarget. 2017 Sep 26;8(43):73627-73639. PMC5650287, F6

Caption: Energy depletion caused by electro transport chain complexes I and IV defects in MELAS syndrome activates the AMPK/PGC-1α/Sirt3 signaling pathway, which turns on the catabolic pathway and switches off anabolic metabolism, whereas Complex I deficiency and NAD+/NADH imbalance reduces efficiency of fatty acid oxidation. Thus, an increase in PDH leads to an increased flux of acetyl-CoA into the TCA cycle, while a decrease in ACC1 and CPT1 leads to inhibition of fatty acid synthesis and reduction of fatty acid oxidation, respectively.
